CDC14 (SGD:S000001924)
Organism: Saccharomyces cerevisiae S288C
Type: Gene Ontology causal activity model

Annotated activities:
- CDC14 acts in mitotic cell cycle [PMID 6749599]
- CDC14 acts in cellular response to osmotic stress [PMID 25411400]
- CDC14 acts in positive regulation of cytokinesis (occurs in cytoplasm) [PMID 25371407]
- CDC14 acts in chromosome segregation [PMID 16769819]
- CDC14 acts in autophagy of mitochondrion [PMID 29694832]
- CDC14 acts in positive regulation of autophagosome assembly [PMID 29694832]
- CDC14 acts in meiotic spindle disassembly [PMID 12737806]
- CDC14 acts in positive regulation of mitotic actomyosin contractile ring assembly [PMID 26085509]
- CDC14 acts in regulation of exit from mitosis [PMID 10219244]
- CDC14 has phosphoprotein phosphatase activity; input SMC4 [PMID 24319056]
- CDC14 has phosphoprotein phosphatase activity [PMID 9295359]
- CDC14 has phosphoprotein phosphatase activity; input FIN1 [PMID 17173039]
- CDC14 has phosphoprotein phosphatase activity; input BUD3 [PMID 24319056]
- CDC14 has phosphoprotein phosphatase activity; input SFI1 [PMID 24954044]
- CDC14 has protein serine/threonine phosphatase activity; input IQG1 [PMID 26085509]
Other statements:
- CDC14 (located in cytoplasm) [PMID 26090959]
- CDC14 (located in nucleolus) [PMID 12062061]
- CDC14 (located in nucleolus) [PMID 26090959]
- CDC14 (located in nucleus) [PMID 11914276]
- CDC14 (located in nucleus) [PMID 26090959]
- CDC14 (located in spindle pole body) [PMID 12062061]
- CDC14 (part of RENT complex) [PMID 10219244]